# GTPase
KEGG ortholog K03977
Symbol: engA, der

## Functional classification
* KEGG Orthology (KO) > Brite Hierarchies > Protein families: genetic information processing > Ribosome biogenesis
* Ribosome biogenesis > Prokaryotic type > GTPases

## Genes in model organisms
* Escherichia coli K-12 MG1655: der
* Bacillus subtilis subsp. subtilis 168: engA
* Mycobacterium tuberculosis H37Rv: engA
* Pseudomonas aeruginosa PAO1: PA3799
* Synechocystis sp. PCC 6803: slr1974

## Cross-references
* COG: COG1160

## References
* Tan J et al. Overexpression of two different GTPases rescues a null mutation in a heat-induced rRNA methyltransferase. J Bacteriol 184:2692-8 (2002) doi:10.1128/JB.184.10.2692-2698.2002
